fed2 (PW122361)

Organism: Homo sapiens
Category: Drug Action

Proteins:
5'-nucleotidase (NT5E, P21589)

Compounds and other labels in the diagram:
tRNA(Ala)